A KEGG ortholog group

Pathways
- Various types of N-glycan biosynthesis (map00513)
- Metabolic pathways (map01100)

Modules
- N-glycan biosynthesis, high-mannose type (M00074)

This ortholog is mannan polymerase II complex MNN10 subunit.
KEGG ortholog K05531
Symbol: MNN10
EC: 2.4.1.-

Genes in model organisms
- Saccharomyces cerevisiae (budding yeast): MNN10
- Schizosaccharomyces pombe (fission yeast): gmh5

Cross-references
- GO: 0000009
- CAZy: GT34

References
- Dean N and Poster JB. Molecular and phenotypic analysis of the S. cerevisiae MNN10 gene identifies a family of related glycosyltransferases. Glycobiology 6:73-81 (1996) PMID:8991513
